Organism: Homo sapiens
Category: Metabolic

## Compounds and other labels in the diagram
Amino acids; Protein

Pathway: Mango Drug Metabolism (SMP0128506)